C5a2 receptor
Class: G protein-coupled receptor
Family: Complement peptide receptors
Genes: human C5AR2; mouse C5ar2; rat C5ar2

Ligands:
- Endogenous: C5a [C5] (agonist, full agonist; pEC50 8.9; human; PMID 11773063)
- Endogenous: C5a [C5] (agonist, full agonist; pIC50 8.0-8.6; human; PMID 11773063, 12899627)
- Endogenous: C5a des-Arg [C5] (agonist, partial agonist; pIC50 7.4-7.9; human; PMID 11773063, 12899627)
- Endogenous: ribosomal protein S19 [RPS19] (agonist; human; PMID 11107061)
- C5a hexapeptide analogue (agonist; pIC50 4.7; human; PMID 12899627)
- C5apep (agonist, partial agonist; pEC50 6.2; human; PMID 31036565)
- Eu-DTPA-[Ser27, Nle70]hC5a (agonist; human; PMID 12217959)
- P32 [PMID: 27108698] (agonist, biased agonist, selective; pKi 3.7; human; Exhibits selective partial agonism for recruitment of β-arrestin 2 via C5aR2 in a BRET C5aR2-β-arrestin 2 recruitment assay; PMID 27108698)
- P59 [PMID: 27108698] (agonist, biased agonist, selective; pKi 4.2; human; Exhibits selective partial agonism for recruitment of β-arrestin 2 via C5aR2 in a BRET C5aR2-β-arrestin 2 recruitment assay; PMID 27108698)
- [125I]C5a (human) (agonist, full agonist; human)
- A8Δ71-73 (antagonist; pIC50 6.0; mouse; PMID 14570896)
- CHIPS-(28-149) (antagonist; pIC50 6.6; human; PMID 17258808)